Coenzyme A biosynthesis in Borrelia hermsii (strain HS1 / DAH)

Class: Cofactor biosynthesis

Sub-pathway: CoA from (R)-pantothenate
Step 1 of 5: Type III pantothenate kinase, gene coaX (BH0527), UniProt B2S0M7, EC 2.7.1.33
  (R)-pantothenate + ATP = (R)-4'-phosphopantothenate + ADP + H(+) [RHEA:16373]
  Cofactors: NH4(+), K(+)
  Location: Cytoplasm
  Evidence for the pathway: by sequence model
Step 4 of 5: Phosphopantetheine adenylyltransferase, gene coaD (BH0702), UniProt B2S145, EC 2.7.7.3
  (R)-4'-phosphopantetheine + ATP + H(+) = 3'-dephospho-CoA + diphosphate [RHEA:19801]
  Cofactors: Mg(2+)
  Location: Cytoplasm
  Function: Reversibly transfers an adenylyl group from ATP to 4'-phosphopantetheine, yielding dephospho-CoA (dPCoA) and pyrophosphate.
  Evidence for the pathway: by sequence model
